Reaction: 10-formyltetrahydrofolyl-(gamma-L-Glu)(n) + ATP + L-glutamate = 10-formyltetrahydrofolyl-(gamma-L-Glu)(n+1) + ADP + phosphate
Not balanced or not checked.
Compounds:
- 10-formyltetrahydrofolyl-(gamma-L-Glu)(n) (MNXM1088843; rheaP:13088)
- ATP (MNXM3; chebi:30616), C10H12N5O13P3, charge -4, SMILES NC1=NC=NC2=C1N=CN2[C@@H]1O[C@H](COP(=O)([O-])OP(=O)([O-])OP(=O)([O-])[O-])[C@@H](O)[C@H]1O
- L-glutamate (MNXM741173; chebi:29985), C5H8NO4, charge -1, SMILES [NH3+][C@@H](CCC(=O)[O-])C(=O)[O-]
- 10-formyltetrahydrofolyl-(gamma-L-Glu)(n+1) (MNXM1088887; rheaP:14300)
- ADP (MNXM40333; chebi:456216), C10H12N5O10P2, charge -3, SMILES NC1=NC=NC2=C1N=CN2[C@@H]1O[C@H](COP(=O)([O-])OP(=O)([O-])[O-])[C@@H](O)[C@H]1O
- phosphate (MNXM9; chebi:43474), HO4P, charge -2, SMILES [H]OP(=O)([O-])[O-]

The same reaction in each source database:
- Rhea: 10-formyltetrahydrofolyl-(gamma-L-Glu)(n) + L-glutamate + ATP = 10-formyltetrahydrofolyl-(gamma-L-Glu)(n+1) + ADP + phosphate + H(+)

Names: tetrahydrofolate synthase
EC numbers: 6.3.2.17 (tetrahydrofolate synthase)
Source identifiers: Rhea 51904
MetaNetX MNXR169760
